EC 2.4.1.265: dolichyl-P-Glc:Glc1Man9GlcNAc2-PP-dolichol alpha-1,3-glucosyltransferase (BRENDA)
Reaction: dolichyl beta-D-glucosyl phosphate + D-Glc-alpha-(1->3)-D-Man-alpha-(1->2)-D-Man-alpha-(1->2)-D-Man-alpha-(1->3)-[D-Man-alpha-(1->2)-D-Man-alpha-(1->3)-[D-Man-alpha-(1->2)-D-Man-alpha-(1->6)]-D-Man-alpha-(1->6)]-D-Man-beta-(1->4)-D-GlcNAc-beta-(1->4)-D-GlcNAc-diphosphodolichol = D-Glc-alpha-(1->3)-D-Glc-alpha-(1->3)-D-Man-alpha-(1->2)-D-Man-alpha-(1->2)-D-Man-alpha-(1->3)-[D-Man-alpha-(1->2)-D-Man-alpha-(1->3)-[D-Man-alpha-(1->2)-D-Man-alpha-(1->6)]-D-Man-alpha-(1->6)]-D-Man-beta-(1->4)-D-GlcNAc-beta-(1->4)-D-GlcNAc-diphosphodolichol + dolichyl phosphate
Class: Transferases > Glycosyltransferases > Hexosyltransferases
Synonyms: ALG8, Dol-P-Glc:Glc1-Man9-GlcNAc2-P-P-Dol glucosyltransferase, dolichyl-P-Glc:Glc1 Man9GlcNAc2-PP-dolichyl alpha1,3-glucosyltransferase, dolichyl-P-Glc:Glc1Man9GlcNAc2-PP-dolichyl alpha1,3-glucosyltransferase, dolichyl-P-glucose:Glc1Man9GlcNAc2-PP-dolichyl alpha3-glucosyltransferase, hALG8, hALG8p
KEGG pathways: N-Glycan biosynthesis
MetaCyc pathways: protein N-glycosylation initial phase (eukaryotic)
BRENDA pathways: dolichyl-diphosphooligosaccharide biosynthesis

Runge, K.W. Robbins, P.W.: A new yeast mutation in the glucosylation steps of the asparagine-linked glycosylation pathway. Formation of a novel asparagine-linked oligosaccharide containing two glucose residues (1986), J. Biol. Chem., 261, 15582-15590.
Organisms: Saccharomyces cerevisiae
Protein: ALG8 (P40351)
Natural substrates and products: dolichyl beta-D-glucosyl phosphate + D-Glc-alpha-(1->3)-D-Man-alpha-(1->2)-D-Man-alpha-(1->2)-D-Man-alpha-(1->3)-[D-Man-alpha-(1->2)-D-Man-alpha-(1->3)-[D-Man-alpha-(1->2)-D-Man-alpha-(1->6)]-D-Man-alpha-(1->6)]-D-Man-beta-(1->4)-D-GlcNAc-beta-(1->4)-D-GlcNAc-diphosphodolichol -> D-Glc-alpha-(1->3)-D-Glc-alpha-(1->3)-D-Man-alpha-(1->2)-D-Man-alpha-(1->2)-D-Man-alpha-(1->3)-[D-Man-alpha-(1->2)-D-Man-alpha-(1->3)-[D-Man-alpha-(1->2)-D-Man-alpha-(1->6)]-D-Man-alpha-(1->6)]-D-Man-beta-(1->4)-D-GlcNAc-beta-(1->4)-D-GlcNAc-diphosphodolichol + dolichyl phosphate
Function: malfunction (cells carrying the alg8-1 mutation accumulate Glc1Man9GlcNAc2-lipid both in vivo and in vitro)
Names used: ALG8

Chantret, I.; Dancourt, J.; Dupre, T.; Delenda, C.; Bucher, S.; Vuillaumier-Barrot, S.; Ogier de Baulny, H.; Peletan, C.; Danos, O.; Seta, N.; Durand, G.; Oriol, R.; Codogno, P.; Moore, S.E. A deficiency in dolichyl-P-glucose:Glc1Man9GlcNAc2-PP-dolichyl alpha3-glucosyltransferase defines a new subtype of congenital disorders of glycosylation (2003), J. Biol. Chem., 278, 9962-9971.
Organisms: Homo sapiens
Protein: ALG8 (Q9BVK2)
Function: malfunction (patient with inefficient addition of the second glucose residue onto lipid-linked oligosaccharide. The patient possesses only 1020% normal amounts of mRNA encoding the enzyme, dolichyl-P-glucose:Glc1Man9GlcNAc2-PP-dolichyl alpha3-glucosyltransferase (hALG8p), which catalyzes this reaction. Sequencing of hALG8 genomic DNA reveals exon 4 to contain a base deletion in one allele and a base insertion in the other. Both mutations give rise to premature stop codons predicted to generate severely truncated proteins. Because the translation inhibitor emetine is shown to stabilize the hALG8 mRNA from the patient to normal levels, it is likely that both transcripts undergo nonsensemediated mRNA decay. As the cells from the patient are successfully complemented with wild type hALG8 cDNA, it is concluded that these mutations are the underlying cause of this new CDG I subtype that we propose be called CDG Ih)
Names used: dolichyl-P-glucose:Glc1Man9GlcNAc2-PP-dolichyl alpha3-glucosyltransferase; hALG8p

Vesela, K.; Honzik, T.; Hansikova, H.; Haeuptle, M.A.; Semberova, J.; Stranak, Z.; Hennet, T.; Zeman, J. A new case of ALG8 deficiency (CDG Ih) (2009), J. Inherit. Metab. Dis., 32, 259–264.
Organisms: Homo sapiens
Function: malfunction (ALG8 deficiency (CDG Ih), leads to protein N-glycosylation defects caused by malfunction of Dol-P-Glc:Glc1-Man9-GlcNAc2-P-P-Dol glucosyltransferase resulting in inefficient addition of the second glucose residue onto lipid-linked oligosaccharides. The lipid-linked oligosaccharide profile of the patient shows the accumulation of incomplete precursor structures corresponding to GlcNAc2Man9 and GlcNAc2-Man9Glc1. Two ALG8 mutations in heterozygous form are detected in the patient. The first mutation (c.139A>C), is combined with a c.1090C>T mutation. The index mutation, which is translated into the missense mutation p.T47P, is inherited from the father. The c.1090C>T mutation resulting in a premature stop codon (p.R364X) is found in heterozygous form in the mother, whereas it is not found in 150 healthy controls. The prognosis of patients with ALG8 deficiency is unfavourable. The majority of affected children have early onset of the disease with heterogeneous symptoms including multiple organ dysfunction, coagulopathy and protein-losing enteropathy)
Variants: R364X (two ALG8 mutations in heterozygous form are detected in the patient. The first mutation (c.139A>C), is combined with a c.1090C>T mutation. The index mutation, which is translated into the missense mutation p.T47P, is inherited from the father. The c.1090C>T mutation resulting in a premature stop codon (p.R364X) is found in heterozygous form in the mother, whereas it is not found in 150 healthy controls. The prognosis of patients with ALG8 deficiency is unfavourable. The majority of affected children have early onset of the disease with heterogeneous symptoms including multiple organ dysfunction, coagulopathy and protein-losing enteropathy)
Names used: ALG8; Dol-P-Glc:Glc1-Man9-GlcNAc2-P-P-Dol glucosyltransferase

Schollen, E.; Frank, C.G.; Keldermans, L.; Reyntjens, R.; Grubenmann, C.E.; Clayton, P.T.; Winchester, B.G.; Smeitink, J.; Wevers, R.A.; Aebi, M.; Hennet, T.; Matthijs, G. Clinical and molecular features of three patients with congenital disorders of glycosylation type Ih (CDG-Ih) (ALG8 deficiency) (2004), J. Med. Genet., 41, 550-556.
Organisms: Homo sapiens
Protein: ALG8 (Q9BVK2)
Function: malfunction (congenital disorder of glycosylation type Ih (CDG-Ih) is caused by a defect in the dolichyl-P-Glc:Glc1 Man9GlcNAc2-PP-dolichyl alpha1,3-glucosyltransferase (ALG8). Accumulation of the lipid-linked oligosaccharyl intermediates Dol-PP-GlcNAc2Man9 and Dol-PP-GlcNAc2Man9Glc1 in patients' fibroblasts. Mutation analysis of the ALG8 gene identifies in both families a compound heterozygosity for a splice site mutation and a missense mutation (family 1: c.96-2A>G and p.T47P; family 2: c.672+4A>G and p.G275D). The functional effect of the ALG8 splice mutations is analysed on mRNA and the effect of the missense mutations is assayed in ALG8 deficient yeast strains. The molecular and clinical features of three patients from two families with an ALG8 deficiency are described. All three patients show severe, life-threatening multi organ failure and die within their first months of life)
Variants: G275D (low residual activity, hypoglycosylation pattern); T47P (low residual activity, hypoglycosylation pattern)
Names used: ALG8; dolichyl-P-Glc:Glc1 Man9GlcNAc2-PP-dolichyl alpha1,3-glucosyltransferase

Stlting, T.; Omran, H.; Erlekotte, A.; Denecke, J.; Reunert, J.; Marquardt, T. Novel ALG8 mutations expand the clinical spectrum of congenital disorder of glycosylation type Ih (2009), Mol. Genet. Metab., 98, 305-309.
Organisms: Homo sapiens
Protein: ALG8 (Q9BVK2)
Function: malfunction (CDG type Ih is caused by a deficiency of the dolichyl-P-Glc:Glc1Man9GlcNAc2-PP-dolichyl alpha1,3-glucosyltransferase. The defect leads to an accumulation of Dol-PP-Glc-NAc2Man9 and Dol-PP-GlcNAc2Man9Glc1 in the endoplasmic reticulum of patients fibroblasts that can be detected by analyzing the lipid-linked oligosaccharyl intermediates. Two mildly affected siblings with CDG-Ih caused by two novel mutations are described. While one mutation (c.1434delC) causes a frame shift resulting in a premature termination codon (p.485X), the point mutation of the other allele (c.845C>T, p.A282V) causes an amino acid replacement in a highly conserved region of the hALG8 gene. The two siblings show similar symptoms, including pseudo-gynecomastia, epicanthus, muscular hypotonia, mental retardation and ataxia, expanding the genetic and clinical spectrum of CDG-Ih)
Variants: A282V (CDG type Ih is caused by a deficiency of the dolichyl-P-Glc:Glc1Man9GlcNAc2-PP-dolichyl alpha1,3-glucosyltransferase. The defect leads to an accumulation of Dol-PP-Glc-NAc2Man9 and Dol-PP-GlcNAc2Man9Glc1 in the endoplasmic reticulum of patients fibroblasts that can be detected by analyzing the lipid-linked oligosaccharyl intermediates. Two mildly affected siblings with CDG-Ih caused by two novel mutations are described. While one mutation (c.1434delC) causes a frame shift resulting in a premature termination codon (p.485X), the point mutation of the other allele (c.845C>T, p.A282V) causes an amino acid replacement in a highly conserved region of the hALG8 gene. The two siblings show similar symptoms, including pseudo-gynecomastia, epicanthus, muscular hypotonia, mental retardation and ataxia, expanding the genetic and clinical spectrum of CDG-Ih)
Names used: dolichyl-P-Glc:Glc1Man9GlcNAc2-PP-dolichyl alpha1,3-glucosyltransferase; hALG8

Stagljar, I.; te Heesen, S.; Aebi, M. New phenotype of mutations deficient in glucosylation of the lipid-linked oligosaccharide: cloning of the ALG8 locus (1994), Proc. Natl. Acad. Sci. USA, 91, 5977-5981.
Organisms: Saccharomyces cerevisiae
Protein: ALG8 (P40351)
Function: malfunction (the ALG8 protein is a hydrophobic protein that is not essential for the vegetative growth of yeast. The lack of this protein results in underglycosylation of secreted proteins)
Subunits: x * 67385, calculated from sequence
Molecular weight: 67385 Da (x * 67385, calculated from sequence); 67390 Da (calculated from sequence)
Names used: ALG8

Diaz-Barrera, A.; Soto, E.; Altamirano, C. Alginate production and alg8 gene expression by Azotobacter vinelandii in continuous cultures (2012), J. Ind. Microbiol. Biotechnol., 39, 613-621.
Organisms: Azotobacter vinelandii
Application: synthesis (expression of the genes encoding for alginate-lyase algL and the catalytic subunit of the alginate polymerase complex, dolichyl-P-Glc:Glc1Man9GlcNAc2-PP-dolichol alpha-1,3-glucosyltransferase alg8, in chemostat cultures of Azotobacter vinelandii ATCC 9046. Increased alginate production of 2.4 g per l and a higher specific alginate production rate of 0.1 g per g and h are obtained at an inlet sucrose concentration of 15 g per l. Carbon recovery of about 100% is obtained at an inlet sucrose concentration of 10 g per l, whereas it is close to 50% at higher inlet sucrose concentrations. An increase in the molecular weight of alginate is linked to higher alg8 gene expression)
Names used: ALG8

Rehman, Z.U.; Wang, Y.; Moradali, M.F.; Hay, I.D.; Rehm, B.H. Insights into the assembly of the alginate biosynthesis machinery in Pseudomonas aeruginosa (2013), Appl. Environ. Microbiol., 79, 3264-3272.
Organisms: Pseudomonas aeruginosa
Function: physiological function (deletion of algK, a protein essential for alginate secretion, in an alginate-overproducing strain, PDO300, interferes with the polymerization of alginate, suggesting that in the absence of AlgK, the polymerase and copolymerase subunits, Alg8 and Alg44, are destabilized. Deletion of Alg8 resulted in the absence of AlgK, AlgX, and Alg44 from the envelope fraction and leads to a complete loss of production of alginate)
Names used: ALG8

Fata Moradali, M.; Donati, I.; Sims, I.; Ghods, S.; Rehm, B. Alginate polymerization and modification are linked in Pseudomonas aeruginosa (2015), mBio, 6, 1-17.
Organisms: Pseudomonas aeruginosa, Pseudomonas aeruginosa PDO300
Function: physiological function (generation of a marker-free isogenic double-gene-knockout mutant lacking Alg8 and 44. This mutant lost the mucoid phenotype and production of alginate. A direct interaction exists between the membrane-anchored glycosyltransferase Alg8 and the copolymerase Alg44 proteins) [Pseudomonas aeruginosa]
Localisation: membrane [Pseudomonas aeruginosa]